# SSN2 regulon

Organism: Saccharomyces cerevisiae S288c
Source: YEASTRACT+
Targets: 309 genes: 0 with DNA binding evidence, 309 with expression evidence, 0 with both
Sign: positive means that the factor raises the gene's expression

Microarray analysis - WT vs TF Deletion (indirect evidence; Reimand 2010, PMID 20385592). Strain BY4741; S288C; R1158. Condition: Standard YPD conditions Dataset ewxtracted from The Longhorn Array Database (LAD). Transcription factor gene deletion. Genes positively regulated (168):
YMC2, CNS1, AMN1, PGI1, YBR220C, TSC10, CHA1, VAC17, ARE1, YCR050C, GGC1, BSC1, GCV1, GIR2, AHA1, ADK1, YDR274C, SSF2, TRP4, NCB2, HPT1, YDR442W, SAM2, GLY1, EDC3,
SMB1, CHZ1, CAJ1, FTR1, OXA1, TMT1, BMH1, DAK2, OTU1, RPL22B, COS12, HXK2, TAN1, ROK1, ARO2, NSA1, ARC1, PYC1, YGL039W, ERG4, MCY1, BUD9, RME1, YGR079W, DRN1,
ASN2, CLC1, YHB1, LSC2, ARG4, THR1, CPR2, IPI1, CDC12, CRP1, DBP8, GND1, RPN10, PHO12, YIL175W, POR2, MMF1, DSN1, NUC1, ERG20, LSM1, ASF1, PHS1, ANB1, MOG1,
NNF1, URA1, SAC1, LTV1, PHD1, TCD2, OSH6, RPC37, SSA2, NOC3, ADE16, SHM2, SIC1, YLR101C, CFT2, HCR1, SEC22, TAL1, ILV5, URA4, ERG13, PHO84, UTP14, ORC1, ERG6,
HXT2, ARG7, SSO2, HSC82, GCV2, GYL1, ERG12, GAS3, ERG8, TAF7, RNT1, YHM2, DSK2, UPA2, EGT2, KRI1, MRPL17, IES2, RAS2, YDJ1, BDP1, YNR025C, NOG2, FRE4, DSE4,
NOP8, RIB4, MDH2, PAP2, NDJ1, WRS1, TRM10, YOL079W, NOP12, YOL036W, STI1, TMA46, SRL1, YOR248W, YOR263C, DSE3, GNT1, PRO2, TYE7, GDS1, VTS1, ATF1, CLN2, HSP82, NAB3,
AIM44, NOP53, TFB2, VPS30, TIM50, PDR12, TRM44, SWI1, TFB4, TKL1, SCD6, BDH1, GCV3, MAK16, PHO11, YBR219C, IMP21, LYS21

Microarray analysis - WT vs TF Deletion (indirect evidence; Reimand 2010, PMID 20385592). Strain BY4741; S288C; R1158. Condition: Standard YPD conditions Dataset ewxtracted from The Longhorn Array Database (LAD). Transcription factor gene deletion. Genes negatively regulated (141):
YPC1, GPX2, YCL042W, GLK1, ATG22, AGP1, HEM13, TPS2, ALT2, YDR124W, YDR222W, HTB1, HTA1, CIN10, MFA1, MNN1, TIR1, PIC2, RGI1, YER079W, SER3, SPI1, YER158C, YFL040W, GAT1,
HSP12, CDC4, GSY1, IGD1, ZRT1, OLE1, AGA2, LEU1, STF2, GSC2, CTT1, CLD1, ECL1, YCH1, MUP3, DUR3, YHL012W, YHR054C, LIN1, TIR3, ELO1, IRC9, YAK1, SYS1, OAC1,
MSN4, GPX1, GMH1, KTR2, PTR2, NFG1, TAG1, IDP2, YLR177W, TFS1, HMX1, CCC1, BNA5, YLR232W, THI7, SYM1, YLR252W, YLR297W, SPO77, ATG33, ADE13, YLR415C, RIF2, MSC1, NDI1,
TSL1, NTE1, YMR007W, SEC59, SPO20, MSS1, RCH1, YET2, ARA2, YMR090W, PGM2, JLP2, REC114, GID8, YMR135W-A, GAT2, YMR173W-A, YMR194C-A, ICY1, GAD1, HOR7, MLO1, YMR304C-A, SCW10, YNL234W,
ALG9, YNL205C, YNL203C, YGP1, LEU4, POR1, HHT2, HHF2, SSN8, AGA1, SMF1, ARG1, DDR2, LDS2, PLB3, TIR4, TIR2, YOR062C, NRT1, THI72, YOR225W, ISU2, HER1, MCP1, TPO4,
YOR289W, YOR364W, GRE1, MRX11, HST2, CIP1, PRX1, HTA2, HTB2, UGA2, HHF1, HHT1, YBR012C, TIP1, PRY1, NET1

Systematic name: YDR443C
Product: Ssn2p
